MNXR120654: reaction in the MetaNetX namespace

Reaction: 5-chloro-trans-dienelactone (MNXM10296) + H(+) (MNXM1) + chloride (MNXM735978) = 2-chloro-2-(2-chloro-5-oxofuran-2-yl)acetate (MNXM164120)
Mass and charge balanced.
Compounds:
- 5-chloro-trans-dienelactone (MNXM10296; metacycM:CPD-10633), C6H2ClO4, charge -1, SMILES O=C1C=C/C(=C(\Cl)C(=O)[O-])O1
- H(+) (MNXM1; mnx:PROTON), H, charge 1, SMILES [H+]
- chloride (MNXM735978; chebi:17996), Cl, charge -1, SMILES [Cl-]
- 2-chloro-2-(2-chloro-5-oxofuran-2-yl)acetate (MNXM164120; metacycM:CPD-18476), C6H3Cl2O4, charge -1, SMILES O=C1C=CC(Cl)(C(Cl)C(=O)[O-])O1

The same reaction in each source database:
- MetaCyc RXN-17092: 2-chloro-2-(2-chloro-5-oxofuran-2-yl)acetate => 5-chloro-trans-dienelactone + chloride + H+
- ModelSEED rxn48533: 2-chloro-2-(2-chloro-5-oxofuran-2-yl)acetate = H+ + Cl- + 5-chloro-4-carboxymethylene-but-2-en-4-olide
